# (+)-pulegone reductase
EC 1.3.1.81
Class: Oxidoreductases > Acting on the CH-CH group of donors > With NAD+ or NADP+ as acceptor
Systematic name: (-)-menthone:NADP+ oxidoreductase

Reaction
  (1) (-)-menthone + NADP+ = (+)-pulegone + NADPH + H+
  (2) (+)-isomenthone + NADP+ = (+)-pulegone + NADPH + H+

Reactions in KEGG
  Pulegone + NADPH + H+ <=> (-)-Menthone + NADP+ (R06419)
  Pulegone + NADPH + H+ <=> (+)-Isomenthone + NADP+ (R06420)

Substrates
  (-)-menthone; NADP+; (+)-isomenthone

Products
  (+)-pulegone; NADPH; H+

Pathways
  Monoterpenoid biosynthesis (map00902)
  Biosynthesis of secondary metabolites (map01110)

Comment
  NADH cannot replace NADPH as reductant. The Delta8,9-double bond of (+)-cis-isopulegone and the Delta1,2-double bond of (+/-)-piperitone are not substrates. The enzyme from peppermint (Mentha x piperita) converts (+)-pulegone into both (-)-menthone and (+)-isomenthone at a ratio of 70:30 for native enzyme but it does not catalyse the reverse reaction. This enzyme is a member of the medium-chain dehydrogenase/reductase superfamily.

Orthologs
  (+)-pulegone reductase (K15092)

History
  EC 1.3.1.81 created 2008

References
  Ringer KL et al. Monoterpene double-bond reductases of the (-)-menthol biosynthetic pathway: isolation and characterization of cDNAs encoding (-)-isopiperitenone reductase and (+)-pulegone reductase of peppermint. Arch Biochem Biophys 418:80-92 (2003) PMID:13679086
